MNXR107006: cholesterol:oxygen oxidoreductase

Reaction: cholesterol + O2 = H2O2 + cholest-4-en-3-one
Mass and charge balanced.
Compounds:
- cholesterol (MNXM726122; chebi:16113), C27H46O, charge 0, SMILES CC(C)CCC[C@@H](C)[C@H]1CC[C@H]2[C@@H]3CC=C4C[C@@H](O)CC[C@]4(C)[C@H]3CC[C@]12C
- O2 (MNXM735438; chebi:15379), O2, charge 0, SMILES O=O
- H2O2 (MNXM732620; chebi:16240), H2O2, charge 0, SMILES [H]OO[H]
- cholest-4-en-3-one (MNXM973; chebi:16175), C27H44O, charge 0, SMILES CC(C)CCC[C@@H](C)[C@H]1CC[C@H]2[C@@H]3CCC4=CC(=O)CC[C@]4(C)[C@H]3CC[C@]12C
EC numbers: 1.1.3.6 (cholesterol oxidase)

The same reaction in each source database:
- KEGG R01459 (cholesterol:oxygen oxidoreductase): Cholesterol + Oxygen <=> Cholest-4-en-3-one + Hydrogen peroxide
- MetaCyc CHOLESTEROL-OXIDASE-RXN: dioxygen + cholesterol => cholest-4-en-3-one + hydrogen peroxide
- ModelSEED rxn01064 (Cholesterol:oxygen oxidoreductase; 3beta-hydroxy steroid oxidoreductase; 3beta-hydroxysteroid:oxygen oxidoreductase; R01459; cholesterol oxidase; cholesterol- O2 oxidoreductase; cholesterol:oxygen oxidoreductase): O2 + Cholesterol = H2O2 + Cholestenone
